A mathematical model (Homo sapiens)

- (ErbB1:ErbB4)_P:GAP:Grb2:Gab1_P [plasma membrane]: symbol c410; initial 0. (ErbB1:ErbB4)#P:GAP:Grb2:Gab1##P
- (ErbB1:ErbB3)_P:GAP:Grb2:Gab1_P [plasma membrane]: symbol c409; initial 0. (ErbB1:ErbB3)#P:GAP:Grb2:Gab1##P
- ErbB1:ErbB:Gab1_P#: symbol c430; in cytoplasm; initial 0. ErbB1:ErbB:Gab1#P## , cytoplasm
- 2(EGF:ErbB1):Gab1_P#: symbol c488; in plasma membrane; initial 0. 2(EGF:ErbB1):Gab1#P## , plasma membrane
- (ErbB4:ErbB2)_P:GAP:Grb2:Gab1:_PP: symbol c487; in plasma membrane; initial 0. (ErbB4:ErbB2)#P:GAP:Grb2:Gab1:#P#P , plasma membrane
- 2(EGF:ErbB1)_P:GAP:Grb2:(Gab1_P):PI3K:Ras:GDP: symbol c264; in plasma membrane; initial 0. 2(EGF:ErbB1)#P:GAP:Grb2:(Gab1#P):PI3K:Ras:GDP , plasma membrane
- (ErbB1:ErbB2)_P:GAP:Grb2:Gab1_P:PI3K:Ras:GDP: symbol c265; in plasma membrane; initial 0. (ErbB1:ErbB2)#P:GAP:Grb2:Gab1#P:PI3K:Ras:GDP , plasma membrane
- (ErbB1:ErbB3)_P:GAP:Grb2:Gab1_P:PI3K:Ras:GDP: symbol c266; in plasma membrane; initial 0. (ErbB1:ErbB3)#P:GAP:Grb2:Gab1#P:PI3K:Ras:GDP , plasma membrane
- (ErbB1:ErbB4)_P:GAP:Grb2:Gab1_P:PI3K:Ras:GDP: symbol c267; in plasma membrane; initial 0. (ErbB1:ErbB4)#P:GAP:Grb2:Gab1#P:PI3K:Ras:GDP , plasma membrane
- 2(ErbB2)_P:GAP:Grb2:Gab1_P:PI3K:Ras:GDP: symbol c268; in plasma membrane; initial 0. 2(ErbB2)#P:GAP:Grb2:Gab1#P:PI3K:Ras:GDP , plasma membrane
- (ErbB3:ErbB2)_P:GAP:Grb2:Gab1_P:PI3K:Ras:GDP: symbol c269; in plasma membrane; initial 0. (ErbB3:ErbB2)#P:GAP:Grb2:Gab1#P:PI3K:Ras:GDP , plasma membrane
- (ErbB4:ErbB2)_P:GAP:Grb2:Gab1_P:PI3K:Ras:GDP: symbol c325; in plasma membrane; initial 0. (ErbB4:ErbB2)#P:GAP:Grb2:Gab1#P:PI3K:Ras:GDP
- AKT:P:P:Raf:P:Ser: symbol c472; in cytoplasm; initial 0. AKT:P:P:Raf:P:Ser , cytoplasm
- AKT:P:P:Raf:P:Ser_i: symbol c484; in cytoplasm; initial 0. AKT:P:P:Raf:P:Ser_i , cytoplasm
- Raf:P:Ser: symbol c485; in plasma membrane; initial 0. Raf:P:Ser , plasma membrane
- MKP_deg: symbol c520; in cytoplasm; initial 0. MKP_deg , cytoplasm
- Pase9t: symbol c521; in cytoplasm; initial 0. Pase9t , cytoplasm
- 2(EGF:ErbB1):Gab1_P#:Pase9t: symbol c522; in plasma membrane; initial 0. 2(EGF:ErbB1):Gab1#P##:Pase9t , plasma membrane
- 2(ErbB2)2:Gab1_P#:Pase9t: symbol c523; in plasma membrane; initial 0. 2(ErbB2)2:Gab1#P##:Pase9t , plasma membrane
- (ErbB1:ErbB3)_P:GAP:Grb2:Gab1_P:Pase9t: symbol c411; in endosomal membrane; initial 0. (ErbB1:ErbB3)#P:GAP:Grb2:Gab1##P:Pase9t , endosomal membrane
- (ErbB1:ErbB4)_P:GAP:Grb2:Gab1_P:Pase9t: symbol c412; in plasma membrane; initial 0. (ErbB1:ErbB4)#P:GAP:Grb2:Gab1##P:Pase9t , plasma membrane
- ErbB3/4:ErbB2:Gab1_P#:Pase9t: symbol c456; in plasma membrane; initial 0. ErbB3/4:ErbB2:Gab1#P##:Pase9t , plasma membrane
- ErbB1:ErbB:Gab1_P#:Pase9t: symbol c424; in plasma membrane; initial 0. ErbB1:ErbB:Gab1#P##:Pase9t , plasma membrane
- (ErbB4:ErbB2)_P:GAP:Grb2:Gab1:_PP:Pase9t: symbol c407; in plasma membrane; initial 0. (ErbB4:ErbB2)#P:GAP:Grb2:Gab1:#P#P:Pase9t
- HRG [medium]: symbol c514; initial 0; fixed. HRG , medium
- HRG:ErbB3: symbol c142; in plasma membrane; initial 0. HRG:ErbB3 , plasma membrane
- HRG:ErbB4: symbol c144; in plasma membrane; initial 0. HRG:ErbB4 , plasma membrane
- (HRG:ErbB4): symbol c158; in endosomal membrane; initial 0. (HRG:ErbB4) , endosomal membrane
- ErbB1_h: symbol c532; in plasma membrane; initial 0. ErbB1_h , plasma membrane
- ErbB1_h:Inh: symbol c525; in plasma membrane; initial 0. ErbB1_h:Inh , plasma membrane
- EGF:ErbB1_h:Inh: symbol c526; in plasma membrane; initial 0. EGF:ErbB1_h:Inh , plasma membrane
- (EGF:ErbB1:ATP::EGF:ErbB1_h:Inh) [plasma membrane]: symbol c527; initial 0. (EGF:ErbB1:ATP::EGF:ErbB1_h:Inh) , plasma membrane
- 2(EGF:ErbB1_h:Inh): symbol c528; in plasma membrane; initial 0. 2(EGF:ErbB1_h:Inh) , plasma membrane
- ErbB1_h:ATP [plasma membrane]: symbol c524; initial 0. ErbB1_h:ATP , plasma membrane
- EGF:ErbB1_h:ATP: symbol c529; in plasma membrane; initial 0. EGF:ErbB1_h:ATP , plasma membrane
- ErbB1_h:ATP [endosomes]: symbol c530; initial 0. ErbB1_h:ATP , endosomes
- (EGF:ErbB1:ATP::EGF:ErbB1:Inh)-HalfActive: symbol c115; in plasma membrane; initial 0. (EGF:ErbB1:ATP::EGF:ErbB1:Inh)-HalfActive , plasma membrane
- (EGF:ErbB1:ATP::EGF:ErbB1_h:Inh)-HalfActive [cytoplasm]: symbol c121; initial 0. (EGF:ErbB1:ATP::EGF:ErbB1_h:Inh)-HalfActive , cytoplasm
- (EGF:ErbB1:ATP::EGF:ErbB1_h:ATP): symbol c550; in plasma membrane; initial 0. (EGF:ErbB1:ATP::EGF:ErbB1_h:ATP) , plasma membrane
- (EGF:ErbB1:Inh::EGF:ErbB1_h:ATP): symbol c551; in plasma membrane; initial 0. (EGF:ErbB1:Inh::EGF:ErbB1_h:ATP) , plasma membrane
- 2(EGF:ErbB1_h:ATP)-FullActive [plasma membrane]: symbol c552; initial 0. 2(EGF:ErbB1_h:ATP)-FullActive , plasma membrane
- (EGF:ErbB1:ATP::EGF:ErbB1_h:Inh) [plasma membrane]: symbol c553; initial 0. (EGF:ErbB1:ATP::EGF:ErbB1_h:Inh) , plasma membrane
- (EGF:ErbB1:Inh::EGF:ErbB1_h:Inh): symbol c554; in plasma membrane; initial 0. (EGF:ErbB1:Inh::EGF:ErbB1_h:Inh) , plasma membrane
- (EGF:ErbB1:ATP::EGF:ErbB1_h:ATP)-FullActive: symbol c555; in plasma membrane; initial 0. (EGF:ErbB1:ATP::EGF:ErbB1_h:ATP)-FullActive , plasma membrane
- (EGF:ErbB1:Inh::EGF:ErbB1_h:ATP)-HalfActive: symbol c556; in plasma membrane; initial 0. (EGF:ErbB1:Inh::EGF:ErbB1_h:ATP)-HalfActive , plasma membrane
- 2(EGF:ErbB1_h:ATP)-FullActive [plasma membrane]: symbol c557; initial 0. 2(EGF:ErbB1_h:ATP)-FullActive , plasma membrane
- (EGF:ErbB1:ATP::EGF:ErbB1_h:Inh)-HalfActive [plasma membrane]: symbol c558; initial 0. (EGF:ErbB1:ATP::EGF:ErbB1_h:Inh)-HalfActive , plasma membrane

Reactions
1. v1 EGF +  ErbB1:ATP   -> EGF:ErbB1:ATP  k1 kd1: EGF [medium] + ErbB1:ATP [plasma membrane] <=> EGF:ErbB1:ATP [plasma membrane]
   rate = k1 * c1 * c2 - kd1 * c3
2. v2 (ErbB2:ErbB3) +  EGF  -> (ErbB3:ErbB2)#P  k1c kd1c: (ErbB2:ErbB3) + EGF [medium] <=> (ErbB3:ErbB2)_P [plasma membrane]
   rate = k1c * c288 * c1 - kd1c * c335
3. v3 ErbB2:ErbB4 +  EGF  -> (ErbB4:ErbB2)#P  k1d kd1d: ErbB2:ErbB4 + EGF [medium] <=> (ErbB4:ErbB2)_P [plasma membrane]
   rate = k1d * c117 * c1 - kd1d * c336
4. v4 EGF +  ErbB1:Inh  -> EGF:ErbB1:Inh  k1 kd1: EGF [medium] + ErbB1:Inh <=> EGF:ErbB1:Inh
   rate = k1 * c1 * c286 - kd1 * c499
5. v5 EGF:ErbB1:ATP +  EGF:ErbB1:Inh  -> (EGF:ErbB1:ErbB1):Inh  k2 kd2: EGF:ErbB1:ATP [plasma membrane] + EGF:ErbB1:Inh <=> (EGF:ErbB1:ATP::EGF:ErbB1:Inh)
   rate = k2 * c3 * c499 - kd2 * c500
6. v6 EGF:ErbB1:Inh +  EGF:ErbB1:Inh  -> 2(EGF:ErbB1:Inh)  k2 kd2: EGF:ErbB1:Inh + EGF:ErbB1:Inh <=> 2(EGF:ErbB1:Inh)
   rate = k2 * c499 * c499 - kd2 * c501
7. v7 EGF:ErbB1:ATP +  EGF:ErbB1:ATP  -> 2(EGF:ErbB1:ATP))  k2 kd2: EGF:ErbB1:ATP [plasma membrane] + EGF:ErbB1:ATP [plasma membrane] <=> 2(EGF:ErbB1:ATP) [plasma membrane]
   rate = k2 * c3 * c3 - kd2 * c4
8. v8 EGF:ErbB1:ATP +  EGF:ErbB1:ATP  -> 2(EGF:ErbB1:ATP)  k2 kd2: EGF:ErbB1:ATP [endosomal membrane] + EGF:ErbB1:ATP [endosomal membrane] <=> 2(EGF:ErbB1:ATP) [endosomal membrane]
   rate = k2 * c10 * c10 - kd2 * c11
9. v9 EGF:ErbB1:ATP +  ErbB2  -> EGF:ErbB1:ErbB2  k2b kd2b: EGF:ErbB1:ATP [plasma membrane] + ErbB2 [plasma membrane] <=> EGF:ErbB1:ErbB2
   rate = k2b * c3 * c141 - kd2b * c145
10. v10 EGF:ErbB1:ATP +  ErbB3  -> EGF:ErbB1:ErbB3  k2b kd2b: EGF:ErbB1:ATP [plasma membrane] + ErbB3 [plasma membrane] <=> EGF:ErbB1:ErbB3
   rate = k2b * c3 * c140 - kd2b * c146
11. v11 ErbB4 +  EGF:ErbB1:ATP  -> EGF:ErbB1:ErbB4  k2b kd2b: ErbB4 [plasma membrane] + EGF:ErbB1:ATP [plasma membrane] <=> EGF:ErbB1:ErbB4
   rate = k2b * c143 * c3 - kd2b * c147
12. v12 EGF:ErbB1:ATP +  ErbB2  -> (EGF:ErbB1:ErbB2)  k2b kd2b: EGF:ErbB1:ATP [endosomal membrane] + ErbB2 [endosomal membrane] <=> (EGF:ErbB1:ErbB2)
   rate = k2b * c10 * c155 - kd2b * c159
13. v13 EGF:ErbB1:ATP +  ErbB3  -> (EGF:ErbB1:ErbB3)  k2b kd2b: EGF:ErbB1:ATP [endosomal membrane] + ErbB3 [endosomal membrane] <=> (EGF:ErbB1:ErbB3)
   rate = k2b * c10 * c154 - kd2b * c160
14. v14 EGF:ErbB1:ATP +  ErbB4  -> (EGF:ErbB1:ErbB4)  k2b kd2b: EGF:ErbB1:ATP [endosomal membrane] + ErbB4 [endosomal membrane] <=> (EGF:ErbB1:ErbB4)
   rate = k2b * c10 * c156 - kd2b * c161
15. v15 EGF:ErbB1:Inh +  ErbB2  -> EGF:ErbB1:Inh:ErB2  k2b kd2b: EGF:ErbB1:Inh + ErbB2 [plasma membrane] <=> EGF:ErbB1:Inh:ErB2
   rate = k2b * c499 * c141 - kd2b * c492
16. v16 ErbB3 +  EGF:ErbB1:Inh  -> EGF:ErbB1:Inh:ErB3  k2b kd2b: ErbB3 [plasma membrane] + EGF:ErbB1:Inh <=> EGF:ErbB1:Inh:ErB3
   rate = k2b * c140 * c499 - kd2b * c493
17. v17 ErbB4 +  EGF:ErbB1:Inh  -> EGF:ErbB1:Inh:ErB4  k2b kd2b: ErbB4 [plasma membrane] + EGF:ErbB1:Inh <=> EGF:ErbB1:Inh:ErB4
   rate = k2b * c143 * c499 - kd2b * c494
18. v18 EGF:ErbB1:ATP +  ErbB2:Inh  -> (EGF:ErbB1:ErbB2):Inh  k2b kd2b: EGF:ErbB1:ATP [plasma membrane] + ErbB2:Inh [plasma membrane] <=> (EGF:ErbB1:ErbB2):Inh
   rate = k2b * c3 * c502 - kd2b * c504
19. v19 EGF:ErbB1:ATP +  ErbB4:Inh  -> (EGF:ErbB1:ErbB3)#P:Inh  k2b kd2b: EGF:ErbB1:ATP [plasma membrane] + ErbB4:Inh [plasma membrane] <=> (EGF:ErbB1:ErbB3)_P:Inh [plasma membrane] (c505)
   rate = k2b * c3 * c503 - kd2b * c505
20. v20 EGF:ErbB1:ATP +  ErbB3:Inh  -> (EGF:ErbB1:ErbB3)#P:Inh  k2b kd2b: EGF:ErbB1:ATP [plasma membrane] + ErbB3:Inh <=> (EGF:ErbB1:ErbB3)_P:Inh [plasma membrane] (c507)
   rate = k2b * c3 * c506 - kd2b * c507
21. v21 (EGF:ErbB1:ErbB2) +  ATP  -> (EGF:ErbB1:ErbB2):ATP  k122 kd122: (EGF:ErbB1:ErbB2) + ATP  1.2e9 <=> (EGF:ErbB1:ErbB2):ATP
   rate = k122 * c159 * c105 - kd122 * c123
22. v22 (EGF:ErbB1:ErbB3) +  ATP  -> (EGF:ErbB1:ErbB3):ATP  k122 kd122: (EGF:ErbB1:ErbB3) + ATP  1.2e9 <=> (EGF:ErbB1:ErbB3):ATP
   rate = k122 * c160 * c105 - kd122 * c124
23. v23 (EGF:ErbB1:ErbB4) +  ATP  -> (EGF:ErbB1:ErbB4):ATP  k122 kd122: (EGF:ErbB1:ErbB4) + ATP  1.2e9 <=> (EGF:ErbB1:ErbB4):ATP
   rate = k122 * c161 * c105 - kd122 * c125
24. v24 2(EGF:ErbB1:ATP) +  ATP  -> 2(EGF:ErbB1):ATP  k122 kd122: 2(EGF:ErbB1:ATP) [endosomal membrane] + ATP  1.2e9 <=> 2(EGF:ErbB1):ATP
   rate = k122 * c11 * c105 - kd122 * c126
25. v25 2(EGF:ErbB1:ATP)) +  ATP  ->   k122 kd122: 2(EGF:ErbB1:ATP) [plasma membrane] + ATP  1.2e9 <=> 2(EGF:ErbB1:ATP)-FullActive
   rate = k122 * c4 * c105 - kd122 * c116
26. v26 EGF:ErbB1:ErbB2 +  ATP  -> EGF:ErbB1:ErbB2:ATP  k122 kd122: EGF:ErbB1:ErbB2 + ATP  1.2e9 <=> EGF:ErbB1:ErbB2:ATP
   rate = k122 * c145 * c105 - kd122 * c122
27. v27 EGF:ErbB1:ErbB3 +  ATP  -> EGF:ErbB1:ErbB3:ATP  k122 kd122: EGF:ErbB1:ErbB3 + ATP  1.2e9 <=> EGF:ErbB1:ErbB3:ATP
   rate = k122 * c146 * c105 - kd122 * c127
28. v28 EGF:ErbB1:ErbB4 +  ATP  -> EGF:ErbB1:ErbB4:ATP  k122 kd122: EGF:ErbB1:ErbB4 + ATP  1.2e9 <=> EGF:ErbB1:ErbB4:ATP
   rate = k122 * c147 * c105 - kd122 * c128
29. v29 ErbB2:ErbB2#P +  ATP  -> ErbB2:ErbB2#P:ATP  k122 kd122: ErbB2:ErbB2_P + ATP  1.2e9 <=> ErbB2:ErbB2_P:ATP
   rate = k122 * c284 * c105 - kd122 * c129
30. v30 (ErbB1:ErbB2)#P:GAP:Grb2:Gab1 +  ATP  -> (ErbB1:ErbB2)#P:GAP:Grb2:Gab1:ATP  k122 kd122: (ErbB1:ErbB2)_P:GAP:Grb2:Gab1 + ATP  1.2e9 <=> (ErbB1:ErbB2)_P:GAP:Grb2:Gab1:ATP
   rate = k122 * c427 * c105 - kd122 * c130
31. v31 (ErbB1:ErbB3)#P:GAP:Grb2:Gab1 +  ATP  -> (ErbB1:ErbB3)#P:GAP:Grb2:Gab1:ATP  k122 kd122: (ErbB1:ErbB3)_P:GAP:Grb2:Gab1 + ATP  1.2e9 <=> (ErbB1:ErbB3)_P:GAP:Grb2:Gab1:ATP
   rate = k122 * c428 * c105 - kd122 * c131
32. v32 (ErbB1:ErbB4)#P:GAP:Grb2:Gab1 +  ATP  -> (ErbB1:ErbB4)#P:GAP:Grb2:Gab1:ATP  k122 kd122: (ErbB1:ErbB4)_P:GAP:Grb2:Gab1 + ATP  1.2e9 <=> (ErbB1:ErbB4)_P:GAP:Grb2:Gab1:ATP
   rate = k122 * c429 * c105 - kd122 * c132
33. v33 2(ErbB2)#P:GAP:Grb2:Gab1 +  ATP  -> 2(ErbB2)#P:GAP:Grb2:Gab1:ATP  k122 kd122: 2(ErbB2)_P:GAP:Grb2:Gab1 + ATP  1.2e9 <=> 2(ErbB2)_P:GAP:Grb2:Gab1:ATP
   rate = k122 * c436 * c105 - kd122 * c133
34. v34 (ErbB3:ErbB2)#P:GAP:Grb2:Gab1 +  ATP  -> (ErbB3:ErbB2)#P:GAP:Grb2:Gab1:ATP  k122 kd122: (ErbB3:ErbB2)_P:GAP:Grb2:Gab1 + ATP  1.2e9 <=> (ErbB3:ErbB2)_P:GAP:Grb2:Gab1:ATP
   rate = k122 * c439 * c105 - kd122 * c134
35. v35 (ErbB4:ErbB2)#P:GAP:Grb2:Gab1 +  ATP  -> (ErbB4:ErbB2)#P:GAP:Grb2:Gab1:ATP  k122 kd122: (ErbB4:ErbB2)_P:GAP:Grb2:Gab1 + ATP  1.2e9 <=> (ErbB4:ErbB2)_P:GAP:Grb2:Gab1:ATP
   rate = k122 * c442 * c105 - kd122 * c135
36. v36 2(EGF:ErbB1)#P:GAP:Grb2:Gab1 +  ATP  -> 2(EGF:ErbB1)#P:GAP:Grb2:Gab1:ATP  k122 kd122: 2(EGF:ErbB1)_P:GAP:Grb2:Gab1 + ATP  1.2e9 <=> 2(EGF:ErbB1)_P:GAP:Grb2:Gab1:ATP
   rate = k122 * c483 * c105 - kd122 * c136
37. v37 (HRG:ErbB3:ErbB1) +  ATP  -> (HRG:ErbB3:ErbB1):ATP  k122 kd122: (HRG:ErbB3:ErbB1) [plasma membrane] + ATP  1.2e9 <=> (HRG:ErbB3:ErbB1):ATP
   rate = k122 * c516 * c105 - kd122 * c137
38. v38 (HRG:ErbB4:ErbB1) +  ATP  -> (HRG:ErbB4:ErbB1):ATP  k122 kd122: (HRG:ErbB4:ErbB1) [plasma membrane] + ATP  1.2e9 <=> (HRG:ErbB4:ErbB1):ATP
   rate = k122 * c517 * c105 - kd122 * c138
39. v39 (HRG:ErbB4):ErbB2 +  ATP  -> (HRG:ErbB4):ErbB2:ATP  k122 kd122: (HRG:ErbB4):ErbB2 + ATP  1.2e9 <=> (HRG:ErbB4):ErbB2:ATP
   rate = k122 * c345 * c105 - kd122 * c139
40. v40 (HRG:ErbB3):ErbB2 +  ATP  -> (HRG:ErbB3):ErbB2:ATP  k122 kd122: (HRG:ErbB3):ErbB2 + ATP  1.2e9 <=> (HRG:ErbB3):ErbB2:ATP
   rate = k122 * c355 * c105 - kd122 * c168
41. v41 (HRG:ErbB3):ErbB2) +  ATP  -> (HRG:ErbB3):ErbB2):ATP  k122 kd122: (HRG:ErbB3):ErbB2) + ATP  1.2e9 <=> ((HRG:ErbB3):ErbB2):ATP
   rate = k122 * c421 * c105 - kd122 * c169
42. v42 (HRG:ErbB4):ErbB2) +  ATP  -> (HRG:ErbB4):ErbB2):ATP  k122 kd122: ((HRG:ErbB4):ErbB2) + ATP  1.2e9 <=> ((HRG:ErbB4):ErbB2):ATP
   rate = k122 * c422 * c105 - kd122 * c170
43. v43 2(EGF:ErbB1)#P:GAP:Grb2 +  cPP  -> 2(EGF:ErbB1)#P:GAP:Grb2:cPP  k4 kd4: 2(EGF:ErbB1)_P:GAP:Grb2 [plasma membrane] + cPP [plasma membrane] <=> 2(EGF:ErbB1)_P:GAP:Grb2:cPP
   rate = k4 * c23 * c12 - kd4 * c7
44. v44 2(EGF:ErbB1)#P:GAP:Grb2:Sos +  cPP  -> 2(EGF:ErbB1)#P:GAP:Grb2:Sos:cPP  k4 kd4: 2(EGF:ErbB1)_P:GAP:Grb2:Sos [plasma membrane] + cPP [plasma membrane] <=> 2(EGF:ErbB1)_P:GAP:Grb2:Sos:cPP
   rate = k4 * c25 * c12 - kd4 * c88
45. v45 2(EGF:ErbB1)#P:GAP:Grb2:Sos:(Ras:GDP) +  cPP  -> 2(EGF:ErbB1)#P:GAP:Grb2:Sos:(Ras:GDP):cPP  k4 kd4: 2(EGF:ErbB1)_P:GAP:Grb2:Sos:(Ras:GDP) [plasma membrane] + cPP [plasma membrane] <=> 2(EGF:ErbB1)_P:GAP:Grb2:Sos:(Ras:GDP):cPP
   rate = k4 * c27 * c12 - kd4 * c89
46. v46 2(EGF:ErbB1)#P:GAP:Grb2:Sos:(Ras:GTP) +  cPP  -> 2(EGF:ErbB1)#P:GAP:Grb2:Sos:(Ras:GTP):cPP  k4 kd4: 2(EGF:ErbB1)_P:GAP:Grb2:Sos:(Ras:GTP) [plasma membrane] + cPP [plasma membrane] <=> 2(EGF:ErbB1)_P:GAP:Grb2:Sos:(Ras:GTP):cPP
   rate = k4 * c29 * c12 - kd4 * c90
47. v47 2(EGF:ErbB1)#P:GAP:(Shc#P):Grb2 +  cPP  -> 2(EGF:ErbB1)#P:GAP:(Shc#P):Grb2:cPP  k4 kd4: 2(EGF:ErbB1)_P:GAP:(Shc_P):Grb2 [plasma membrane] + cPP [plasma membrane] <=> 2(EGF:ErbB1)_P:GAP:(Shc_P):Grb2:cPP
   rate = k4 * c34 * c12 - kd4 * c91
48. v48 2(EGF:ErbB1)#P:GAP:(Shc#P):Grb2:Sos +  cPP  -> 2(EGF:ErbB1)#P:GAP:(Shc#P):Grb2:Sos:cPP  k4 kd4: 2(EGF:ErbB1)_P:GAP:(Shc_P):Grb2:Sos [plasma membrane] + cPP [plasma membrane] <=> 2(EGF:ErbB1)_P:GAP:(Shc_P):Grb2:Sos:cPP
   rate = k4 * c35 * c12 - kd4 * c92
49. v49 2(EGF:ErbB1)#P:GAP:(Shc#P):Grb2:Sos:(Ras:GDP) +  cPP  -> 2(EGF:ErbB1)#P:GAP:(Shc#P):Grb2:Sos:(Ras:GDP):cPP  k4 kd4: 2(EGF:ErbB1)_P:GAP:(Shc_P):Grb2:Sos:(Ras:GDP) [plasma membrane] + cPP [plasma membrane] <=> 2(EGF:ErbB1)_P:GAP:(Shc_P):Grb2:Sos:(Ras:GDP):cPP
   rate = k4 * c36 * c12 - kd4 * c93
50. v50 2(EGF:ErbB1)#P:GAP:(Shc#P):Grb2:Sos:(Ras:GTP) +  cPP  -> 2(EGF:ErbB1)#P:GAP:(Shc#P):Grb2:Sos:(Ras:GTP):cPP  k4 kd4: 2(EGF:ErbB1)_P:GAP:(Shc_P):Grb2:Sos:(Ras:GTP) [plasma membrane] + cPP [plasma membrane] <=> 2(EGF:ErbB1)_P:GAP:(Shc_P):Grb2:Sos:(Ras:GTP):cPP
   rate = k4 * c37 * c12 - kd4 * c94
51. v52 (ErbB1:ErbB2)#P:GAP:(Shc#P):Grb2 +  cPP  -> (ErbB1:ErbB2)#P:GAP:(Shc#P):Grb2:cPP  k4b kd4: (ErbB1:ErbB2)_P:GAP:(Shc_P):Grb2 [plasma membrane] + cPP [plasma membrane] <=> (ErbB1:ErbB2)_P:GAP:(Shc_P):Grb2:cPP
   rate = k4b * c189 * c12 - kd4 * c195
52. v53 (ErbB1:ErbB3)#P:GAP:(Shc#P):Grb2 +  cPP  -> (ErbB1:ErbB3)#P:GAP:(Shc#P):Grb2:cPP  k4b kd4: (ErbB1:ErbB3)_P:GAP:(Shc_P):Grb2 [plasma membrane] + cPP [plasma membrane] <=> (ErbB1:ErbB3)_P:GAP:(Shc_P):Grb2:cPP
   rate = k4b * c190 * c12 - kd4 * c196
53. v54 (ErbB1:ErbB4)#P:GAP:(Shc#P):Grb2 +  cPP  -> (ErbB1:ErbB4)#P:GAP:(Shc#P):Grb2:cPP  k4b kd4: (ErbB1:ErbB4)_P:GAP:(Shc_P):Grb2 [plasma membrane] + cPP [plasma membrane] <=> (ErbB1:ErbB4)_P:GAP:(Shc_P):Grb2:cPP
   rate = k4b * c191 * c12 - kd4 * c197
54. v55 (ErbB1:ErbB2)#P:GAP:(Shc#P):Grb2:Sos +  cPP  -> (ErbB1:ErbB2)#P:GAP:(Shc#P):Grb2:Sos:cPP  k4b kd4: (ErbB1:ErbB2)_P:GAP:(Shc_P):Grb2:Sos [plasma membrane] + cPP [plasma membrane] <=> (ErbB1:ErbB2)_P:GAP:(Shc_P):Grb2:Sos:cPP
   rate = k4b * c198 * c12 - kd4 * c204
55. v56 (ErbB1:ErbB3)#P:GAP:(Shc#P):Grb2:Sos +  cPP  -> (ErbB1:ErbB3)#P:GAP:(Shc#P):Grb2:Sos:cPP  k4b kd4: (ErbB1:ErbB3)_P:GAP:(Shc_P):Grb2:Sos [plasma membrane] + cPP [plasma membrane] <=> (ErbB1:ErbB3)_P:GAP:(Shc_P):Grb2:Sos:cPP
   rate = k4b * c199 * c12 - kd4 * c205
56. v57 (ErbB1:ErbB4)#P:GAP:(Shc#P):Grb2:Sos +  cPP  -> (ErbB1:ErbB4)#P:GAP:(Shc#P):Grb2:Sos:cPP  k4b kd4: (ErbB1:ErbB4)_P:GAP:(Shc_P):Grb2:Sos [plasma membrane] + cPP [plasma membrane] <=> (ErbB1:ErbB4)_P:GAP:(Shc_P):Grb2:Sos:cPP
   rate = k4b * c200 * c12 - kd4 * c206
57. v58 (ErbB1:ErbB2)#P:GAP:(Shc#P):Grb2:Sos:(Ras:GDP) +  cPP  -> (ErbB1:ErbB2)#P:GAP:(Shc#P):Grb2:Sos:(Ras:GDP):cPP  k4b kd4: (ErbB1:ErbB2)_P:GAP:(Shc_P):Grb2:Sos:(Ras:GDP) [plasma membrane] + cPP [plasma membrane] <=> (ErbB1:ErbB2)_P:GAP:(Shc_P):Grb2:Sos:(Ras:GDP):cPP
   rate = k4b * c207 * c12 - kd4 * c213
58. v59 (ErbB1:ErbB3)#P:GAP:(Shc#P):Grb2:Sos:(Ras:GDP) +  cPP  -> (ErbB1:ErbB3)#P:GAP:(Shc#P):Grb2:Sos:(Ras:GDP):cPP  k4b kd4: (ErbB1:ErbB3)_P:GAP:(Shc_P):Grb2:Sos:(Ras:GDP) [plasma membrane] + cPP [plasma membrane] <=> (ErbB1:ErbB3)_P:GAP:(Shc_P):Grb2:Sos:(Ras:GDP):cPP
   rate = k4b * c208 * c12 - kd4 * c214
59. v60 (ErbB1:ErbB4)#P:GAP:(Shc#P):Grb2:Sos:(Ras:GDP) +  cPP  -> (ErbB1:ErbB4)#P:GAP:(Shc#P):Grb2:Sos:(Ras:GDP):cPP  k4b kd4: (ErbB1:ErbB4)_P:GAP:(Shc_P):Grb2:Sos:(Ras:GDP) [plasma membrane] + cPP [plasma membrane] <=> (ErbB1:ErbB4)_P:GAP:(Shc_P):Grb2:Sos:(Ras:GDP):cPP
   rate = k4b * c209 * c12 - kd4 * c215
60. v61 (ErbB1:ErbB2)#P:GAP:(Shc#P):Grb2:Sos:(Ras:GTP) +  cPP  -> (ErbB1:ErbB2)#P:GAP:(Shc#P):Grb2:Sos:(Ras:GTP):cPP  k4b kd4: (ErbB1:ErbB2)_P:GAP:(Shc_P):Grb2:Sos:(Ras:GTP) [plasma membrane] + cPP [plasma membrane] <=> (ErbB1:ErbB2)_P:GAP:(Shc_P):Grb2:Sos:(Ras:GTP):cPP
   rate = k4b * c216 * c12 - kd4 * c222
61. v62 (ErbB1:ErbB3)#P:GAP:(Shc#P):Grb2:Sos:(Ras:GTP) +  cPP  -> (ErbB1:ErbB3)#P:GAP:(Shc#P):Grb2:Sos:(Ras:GTP):cPP  k4b kd4: (ErbB1:ErbB3)_P:GAP:(Shc_P):Grb2:Sos:(Ras:GTP) [plasma membrane] + cPP [plasma membrane] <=> (ErbB1:ErbB3)_P:GAP:(Shc_P):Grb2:Sos:(Ras:GTP):cPP
   rate = k4b * c217 * c12 - kd4 * c223
62. v63 (ErbB1:ErbB4)#P:GAP:(Shc#P):Grb2:Sos:(Ras:GTP) +  cPP  -> (ErbB1:ErbB4)#P:GAP:(Shc#P):Grb2:Sos:(Ras:GTP):cPP  k4b kd4: (ErbB1:ErbB4)_P:GAP:(Shc_P):Grb2:Sos:(Ras:GTP) [plasma membrane] + cPP [plasma membrane] <=> (ErbB1:ErbB4)_P:GAP:(Shc_P):Grb2:Sos:(Ras:GTP):cPP
   rate = k4b * c218 * c12 - kd4 * c224
63. v64 (ErbB1:ErbB2)#P:GAP:Grb2 +  cPP  -> (ErbB1:ErbB2)#P:GAP:Grb2:cPP  k4b kd4: (ErbB1:ErbB2)_P:GAP:Grb2 [plasma membrane] + cPP [plasma membrane] <=> (ErbB1:ErbB2)_P:GAP:Grb2:cPP
   rate = k4b * c225 * c12 - kd4 * c231
64. v65 (ErbB1:ErbB3)#P:GAP:Grb2 +  cPP  -> (ErbB1:ErbB3)#P:GAP:Grb2:cPP  k4b kd4: (ErbB1:ErbB3)_P:GAP:Grb2 [plasma membrane] + cPP [plasma membrane] <=> (ErbB1:ErbB3)_P:GAP:Grb2:cPP
   rate = k4b * c226 * c12 - kd4 * c232
65. v66 (ErbB1:ErbB4)#P:GAP:Grb2 +  cPP  -> (ErbB1:ErbB4)#P:GAP:Grb2:cPP  k4b kd4: (ErbB1:ErbB4)_P:GAP:Grb2 [plasma membrane] + cPP [plasma membrane] <=> (ErbB1:ErbB4)_P:GAP:Grb2:cPP
   rate = k4b * c227 * c12 - kd4 * c233
66. v67 (ErbB1:ErbB2)#P:GAP:Grb2:Sos:(Ras:GDP) +  cPP  -> (ErbB1:ErbB2)#P:GAP:Grb2:Sos:(Ras:GDP):cPP  k4b kd4: (ErbB1:ErbB2)_P:GAP:Grb2:Sos:(Ras:GDP) [plasma membrane] + cPP [plasma membrane] <=> (ErbB1:ErbB2)_P:GAP:Grb2:Sos:(Ras:GDP):cPP
   rate = k4b * c243 * c12 - kd4 * c249
67. v68 (ErbB1:ErbB3)#P:GAP:Grb2:Sos:(Ras:GDP) +  cPP  -> (ErbB1:ErbB3)#P:GAP:Grb2:Sos:(Ras:GDP):cPP  k4b kd4: (ErbB1:ErbB3)_P:GAP:Grb2:Sos:(Ras:GDP) [plasma membrane] + cPP [plasma membrane] <=> (ErbB1:ErbB3)_P:GAP:Grb2:Sos:(Ras:GDP):cPP
   rate = k4b * c244 * c12 - kd4 * c250
68. v69 (ErbB1:ErbB4)#P:GAP:Grb2:Sos:(Ras:GDP) +  cPP  -> (ErbB1:ErbB4)#P:GAP:Grb2:Sos:(Ras:GDP):cPP  k4b kd4: (ErbB1:ErbB4)_P:GAP:Grb2:Sos:(Ras:GDP) [plasma membrane] + cPP [plasma membrane] <=> (ErbB1:ErbB4)_P:GAP:Grb2:Sos:(Ras:GDP):cPP
   rate = k4b * c245 * c12 - kd4 * c251
69. v70 (ErbB1:ErbB2)#P:GAP:Grb2:Sos:(Ras:GTP) +  cPP  -> (ErbB1:ErbB2)#P:GAP:Grb2:Sos:(Ras:GTP):cPP  k4 kd4: (ErbB1:ErbB2)_P:GAP:Grb2:Sos:(Ras:GTP) [plasma membrane] + cPP [plasma membrane] <=> (ErbB1:ErbB2)_P:GAP:Grb2:Sos:(Ras:GTP):cPP
   rate = k4 * c252 * c12 - kd4 * c258
70. v71 (ErbB1:ErbB3)#P:GAP:Grb2:Sos:(Ras:GTP) +  cPP  -> (ErbB1:ErbB3)#P:GAP:Grb2:Sos:(Ras:GTP):cPP  k4 kd4: (ErbB1:ErbB3)_P:GAP:Grb2:Sos:(Ras:GTP) [plasma membrane] + cPP [plasma membrane] <=> (ErbB1:ErbB3)_P:GAP:Grb2:Sos:(Ras:GTP):cPP
   rate = k4 * c253 * c12 - kd4 * c259
71. v72 (ErbB1:ErbB4)#P:GAP:Grb2:Sos:(Ras:GTP) +  cPP  -> (ErbB1:ErbB4)#P:GAP:Grb2:Sos:(Ras:GTP):cPP  k4 kd4: (ErbB1:ErbB4)_P:GAP:Grb2:Sos:(Ras:GTP) [plasma membrane] + cPP [plasma membrane] <=> (ErbB1:ErbB4)_P:GAP:Grb2:Sos:(Ras:GTP):cPP
   rate = k4 * c254 * c12 - kd4 * c260
72. v75 (ErbB1:ErbB2)#P:GAP:Grb2:Sos +  cPP  -> (ErbB1:ErbB2)#P:GAP:Grb2:Sos:cPP  k4b kd4: (ErbB1:ErbB2)_P:GAP:Grb2:Sos [plasma membrane] + cPP [plasma membrane] <=> (ErbB1:ErbB2)_P:GAP:Grb2:Sos:cPP
   rate = k4b * c234 * c12 - kd4 * c240
73. v76 (ErbB1:ErbB3)#P:GAP:Grb2:Sos +  cPP  -> (ErbB1:ErbB3)#P:GAP:Grb2:Sos:cPP  k4b kd4: (ErbB1:ErbB3)_P:GAP:Grb2:Sos [plasma membrane] + cPP [plasma membrane] <=> (ErbB1:ErbB3)_P:GAP:Grb2:Sos:cPP
   rate = k4b * c235 * c12 - kd4 * c241
74. v77 (ErbB1:ErbB4)#P:GAP:Grb2:Sos +  cPP  -> (ErbB1:ErbB4)#P:GAP:Grb2:Sos:cPP  k4b kd4: (ErbB1:ErbB4)_P:GAP:Grb2:Sos [plasma membrane] + cPP [plasma membrane] <=> (ErbB1:ErbB4)_P:GAP:Grb2:Sos:cPP
   rate = k4b * c236 * c12 - kd4 * c242
75. v78 2(ErbB2)#P:GAP:(Shc#P):Grb2 +  cPP  -> 2(ErbB2)#P:GAP:(Shc#P):Grb2:cPP  k4b kd4: 2(ErbB2)_P:GAP:(Shc_P):Grb2 [plasma membrane] + cPP [plasma membrane] <=> 2(ErbB2)_P:GAP:(Shc_P):Grb2:cPP
   rate = k4b * c300 * c12 - kd4 * c301
76. v79 2(ErbB2)#P:GAP:(Shc#P):Grb2:Sos +  cPP  -> 2(ErbB2)#P:GAP:(Shc#P):Grb2:Sos:cPP  k4b kd4: 2(ErbB2)_P:GAP:(Shc_P):Grb2:Sos [plasma membrane] + cPP [plasma membrane] <=> 2(ErbB2)_P:GAP:(Shc_P):Grb2:Sos:cPP
   rate = k4b * c303 * c12 - kd4 * c304
77. v80 2(ErbB2)#P:GAP:(Shc#P):Grb2:Sos:(Ras:GDP) +  cPP  -> 2(ErbB2)#P:GAP:(Shc#P):Grb2:Sos:(Ras:GDP):cPP  k4b kd4: 2(ErbB2)_P:GAP:(Shc_P):Grb2:Sos:(Ras:GDP) [plasma membrane] + cPP [plasma membrane] <=> 2(ErbB2)_P:GAP:(Shc_P):Grb2:Sos:(Ras:GDP):cPP
   rate = k4b * c306 * c12 - kd4 * c307
78. v81 2(ErbB2)#P:GAP:(Shc#P):Grb2:Sos:(Ras:GTP) +  cPP  -> 2(ErbB2)#P:GAP:(Shc#P):Grb2:Sos:(Ras:GTP):cPP  k4b kd4: 2(ErbB2)_P:GAP:(Shc_P):Grb2:Sos:(Ras:GTP) [plasma membrane] + cPP [plasma membrane] <=> 2(ErbB2)_P:GAP:(Shc_P):Grb2:Sos:(Ras:GTP):cPP
   rate = k4b * c309 * c12 - kd4 * c310
79. v82 2(ErbB2)#P:GAP:Grb2 +  cPP  -> 2(ErbB2)#P:GAP:Grb2:cPP  k4b kd4: 2(ErbB2)_P:GAP:Grb2 [plasma membrane] + cPP [plasma membrane] <=> 2(ErbB2)_P:GAP:Grb2:cPP
   rate = k4b * c312 * c12 - kd4 * c313
80. v83 2(ErbB2)#P:GAP:Grb2:Sos +  cPP  -> 2(ErbB2)#P:GAP:Grb2:Sos:cPP  k4b kd4: 2(ErbB2)_P:GAP:Grb2:Sos [plasma membrane] + cPP [plasma membrane] <=> 2(ErbB2)_P:GAP:Grb2:Sos:cPP
   rate = k4b * c315 * c12 - kd4 * c316
81. v84 2(ErbB2)#P:GAP:Grb2:Sos:(Ras:GDP) +  cPP  -> 2(ErbB2)#P:GAP:Grb2:Sos:(Ras:GDP):cPP  k4b kd4: 2(ErbB2)_P:GAP:Grb2:Sos:(Ras:GDP) [plasma membrane] + cPP [plasma membrane] <=> 2(ErbB2)_P:GAP:Grb2:Sos:(Ras:GDP):cPP
   rate = k4b * c318 * c12 - kd4 * c319
82. v85 2(ErbB2)#P:GAP:Grb2:Sos:(Ras:GTP) +  cPP  -> 2(ErbB2)#P:GAP:Grb2:Sos:(Ras:GTP):cPP  k4b kd4: 2(ErbB2)_P:GAP:Grb2:Sos:(Ras:GTP) [plasma membrane] + cPP [plasma membrane] <=> 2(ErbB2)_P:GAP:Grb2:Sos:(Ras:GTP):cPP
   rate = k4b * c321 * c12 - kd4 * c322
83. v87 (ErbB3:ErbB2)#P:GAP:(Shc#P):Grb2 +  cPP  -> (ErbB3:ErbB2)#P:GAP:(Shc#P):Grb2:cPP  k4b kd4: (ErbB3:ErbB2)_P:GAP:(Shc_P):Grb2 [plasma membrane] + cPP [plasma membrane] <=> (ErbB3:ErbB2)_P:GAP:(Shc_P):Grb2:cPP
   rate = k4b * c357 * c12 - kd4 * c358
84. v88 (ErbB4:ErbB2)#P:GAP:(Shc#P):Grb2 +  cPP  -> (ErbB4:ErbB2)#P:GAP:(Shc#P):Grb2:cPP  k4b kd4: (ErbB4:ErbB2)_P:GAP:(Shc_P):Grb2 [plasma membrane] + cPP [plasma membrane] <=> (ErbB4:ErbB2)_P:GAP:(Shc_P):Grb2:cPP
   rate = k4b * c360 * c12 - kd4 * c361
85. v89 (ErbB4:ErbB2)#P:GAP:(Shc#P):Grb2:Sos +  cPP  -> (ErbB4:ErbB2)#P:GAP:(Shc#P):Grb2:Sos:cPP  k4b kd4: (ErbB4:ErbB2)_P:GAP:(Shc_P):Grb2:Sos [plasma membrane] + cPP [plasma membrane] <=> (ErbB4:ErbB2)_P:GAP:(Shc_P):Grb2:Sos:cPP
   rate = k4b * c366 * c12 - kd4 * c367
86. v90 (ErbB3:ErbB2)#P:GAP:(Shc#P):Grb2:Sos:(Ras:GDP) +  cPP  -> (ErbB3:ErbB2)#P:GAP:(Shc#P):Grb2:Sos:(Ras:GDP):cPP  k4b kd4: (ErbB3:ErbB2)_P:GAP:(Shc_P):Grb2:Sos:(Ras:GDP) [plasma membrane] + cPP [plasma membrane] <=> (ErbB3:ErbB2)_P:GAP:(Shc_P):Grb2:Sos:(Ras:GDP):cPP
   rate = k4b * c369 * c12 - kd4 * c370
87. v91 (ErbB4:ErbB2)#P:GAP:(Shc#P):Grb2:Sos:(Ras:GDP) +  cPP  -> (ErbB4:ErbB2)#P:GAP:(Shc#P):Grb2:Sos:(Ras:GDP):cPP  k4b kd4: (ErbB4:ErbB2)_P:GAP:(Shc_P):Grb2:Sos:(Ras:GDP) [plasma membrane] + cPP [plasma membrane] <=> (ErbB4:ErbB2)_P:GAP:(Shc_P):Grb2:Sos:(Ras:GDP):cPP
   rate = k4b * c372 * c12 - kd4 * c373
88. v92 (ErbB3:ErbB2)#P:GAP:(Shc#P):Grb2:Sos:(Ras:GTP) +  cPP  -> (ErbB3:ErbB2)#P:GAP:(Shc#P):Grb2:Sos:(Ras:GTP):cPP  k4b kd4: (ErbB3:ErbB2)_P:GAP:(Shc_P):Grb2:Sos:(Ras:GTP) [plasma membrane] + cPP [plasma membrane] <=> (ErbB3:ErbB2)_P:GAP:(Shc_P):Grb2:Sos:(Ras:GTP):cPP
   rate = k4b * c375 * c12 - kd4 * c376
89. v93 (ErbB4:ErbB2)#P:GAP:(Shc#P):Grb2:Sos:(Ras:GTP) +  cPP  -> (ErbB4:ErbB2)#P:GAP:(Shc#P):Grb2:Sos:(Ras:GTP):cPP  k4b kd4: (ErbB4:ErbB2)_P:GAP:(Shc_P):Grb2:Sos:(Ras:GTP) [plasma membrane] + cPP [plasma membrane] <=> (ErbB4:ErbB2)_P:GAP:(Shc_P):Grb2:Sos:(Ras:GTP):cPP
   rate = k4b * c378 * c12 - kd4 * c379
90. v94 (ErbB3:ErbB2)#P:GAP:Grb2 +  cPP  -> (ErbB3:ErbB2)#P:GAP:Grb2:cPP  k4b kd4: (ErbB3:ErbB2)_P:GAP:Grb2 [plasma membrane] + cPP [plasma membrane] <=> (ErbB3:ErbB2)_P:GAP:Grb2:cPP
   rate = k4b * c381 * c12 - kd4 * c382
91. v95 (ErbB3:ErbB2)#P:GAP:(Shc#P):Grb2:Sos +  cPP  -> (ErbB3:ErbB2)#P:GAP:(Shc#P):Grb2:Sos:cPP  k4b kd4: (ErbB3:ErbB2)_P:GAP:(Shc_P):Grb2:Sos [plasma membrane] + cPP [plasma membrane] <=> (ErbB3:ErbB2)_P:GAP:(Shc_P):Grb2:Sos:cPP
   rate = k4b * c363 * c12 - kd4 * c364
92. v96 (ErbB4:ErbB2)#P:GAP:Grb2 +  cPP  -> (ErbB4:ErbB2)#P:GAP:Grb2:cPP  k4b kd4: (ErbB4:ErbB2)_P:GAP:Grb2 [plasma membrane] + cPP [plasma membrane] <=> (ErbB4:ErbB2)_P:GAP:Grb2:cPP
   rate = k4b * c384 * c12 - kd4 * c385
93. v97 (ErbB3:ErbB2)#P:GAP:Grb2:Sos +  cPP  -> (ErbB3:ErbB2)#P:GAP:Grb2:Sos:cPP  k4b kd4: (ErbB3:ErbB2)_P:GAP:Grb2:Sos [plasma membrane] + cPP [plasma membrane] <=> (ErbB3:ErbB2)_P:GAP:Grb2:Sos:cPP
   rate = k4b * c387 * c12 - kd4 * c388
94. v98 (ErbB4:ErbB2)#P:GAP:Grb2:Sos +  cPP  -> (ErbB4:ErbB2)#P:GAP:Grb2:Sos:cPP  k4b kd4: (ErbB4:ErbB2)_P:GAP:Grb2:Sos [plasma membrane] + cPP [plasma membrane] <=> (ErbB4:ErbB2)_P:GAP:Grb2:Sos:cPP
   rate = k4b * c390 * c12 - kd4 * c391
95. v99 (ErbB3:ErbB2)#P:GAP:Grb2:Sos:(Ras:GDP) +  cPP  -> (ErbB3:ErbB2)#P:GAP:Grb2:Sos:(Ras:GDP):cPP  k4b kd4: (ErbB3:ErbB2)_P:GAP:Grb2:Sos:(Ras:GDP) [plasma membrane] + cPP [plasma membrane] <=> (ErbB3:ErbB2)_P:GAP:Grb2:Sos:(Ras:GDP):cPP
   rate = k4b * c393 * c12 - kd4 * c394
96. v100 (ErbB4:ErbB2)#P:GAP:Grb2:Sos:(Ras:GDP) +  cPP  -> (ErbB4:ErbB2)#P:GAP:Grb2:Sos:(Ras:GDP):cPP  k4b kd4: (ErbB4:ErbB2)_P:GAP:Grb2:Sos:(Ras:GDP) [plasma membrane] + cPP [plasma membrane] <=> (ErbB4:ErbB2)_P:GAP:Grb2:Sos:(Ras:GDP):cPP
   rate = k4b * c396 * c12 - kd4 * c397
97. v101 (ErbB3:ErbB2)#P:GAP:Grb2:Sos:(Ras:GTP) +  cPP  -> (ErbB3:ErbB2)#P:GAP:Grb2:Sos:(Ras:GTP):cPP  k4b kd4: (ErbB3:ErbB2)_P:GAP:Grb2:Sos:(Ras:GTP) [plasma membrane] + cPP [plasma membrane] <=> (ErbB3:ErbB2)_P:GAP:Grb2:Sos:(Ras:GTP):cPP
   rate = k4b * c399 * c12 - kd4 * c400

This is Chen2009 - ErbB Signaling (BioModels BIOMD0000000255).

Organism: Homo sapiens
Publication: PMID 19156131
Annotated as: GO:0007265, GO:0000165, Reactome REACT_9417.3, GO:0007173

This is A431 IERMv1.0 model described in the article
Input-output behavior of ErbB signaling pathways as revealed by a mass action model trained against dynamic data.
William W Chen, Birgit Schoeberl, Paul J Jasper, Mario Niepel, Ulrik B Nielsen, Douglas A Lauffenburger and Peter K Sorger. Molecular Systems Biology 2009; 5:239. PMID: 19156131 , DOI: 10.1038/msb.2008.74
Abstract:
The ErbB signaling pathways, which regulate diverse physiological responses such as cell survival, proliferation and motility, have been subjected to extensive molecular analysis. Nonetheless, it remains poorly understood how different ligands induce different responses and how this is affected by oncogenic mutations. To quantify signal flow through ErbB-activated pathways we have constructed, trained and analyzed a mass action model of immediate-early signaling involving ErbB1-4 receptors (EGFR, HER2/Neu2, ErbB3 and ErbB4), and the MAPK and PI3K/Akt cascades. We find that parameter sensitivity is strongly dependent on the feature (e.g. ERK or Akt activation) or condition (e.g. EGF or heregulin stimulation) under examination and that this context dependence is informative with respect to mechanisms of signal propagation. Modeling predicts log-linear amplification so that significant ERK and Akt activation is observed at ligand concentrations far below the K(d) for receptor binding. However, MAPK and Akt modules isolated from the ErbB model continue to exhibit switch-like responses. Thus, key system-wide features of ErbB signaling arise from nonlinear interaction among signaling elements, the properties of which appear quite different in context and in isolation.
The sbml model is available as supplemental material to the article and at http://www.cdpcenter.org/resources/models/chen-et-al-2008/ . It was slightly changed to make it valid SBML and to incorporate the step functions, described in the readme file and needed for inhibitor preincubation. the equilibration processes end at 1800 sec, so to reproduce the dynamics shown in the publication and supplemental material, only the time points after 1800 need to be considered. The parameter set is the hand fitted one used for Sfigure 3 in the supplemental materials. All species are in molecules, apart from HRG, EGF and Inh, which are in M.
The results shown in SFigure 3 can be calculated dividing the parameters ERK_PP , AKT_PP and ERB_B1_P_tot by ERK_t , AKT_t and EGFR_t , respectively. Somehow we did not find the right scaleing factor for the phosphorylated ErbB1 receptor. Therefore the model does only qualitatively reproduces the timecourses shown in the first row of Sfigure 3. (part 3 of 9)